LINC00433 (Homo sapiens): relations recorded in Comparative Toxicogenomics Database

LINC00433 is affected by bisphenol A [PMID 31601247].